Pathway figure: Pathways correcting DNA polymerase errors
Paper: DNA Replication Fidelity and Cancer. Bradley D. Preston, et al. Semin Cancer Biol. ;20(5):281-293. PMC2993855, F2
Candidate Homo sapiens genes, from OCR of the figure and alias matching: MSH2, MSH6, MSH3, MLH1, PMS2, MLH3

Caption: Pathways correcting DNA polymerase errors. During DNA synthesis, rare polymerase errors [base•base mispairs (left) or primer•template slippage (right)] impede primer extension and thus trigger transfer of the growing DNA strand from the polymerase active site POL) to the 3′→5′ exonuclease active site (EXO) where the errant bases are excised by proofreading. Errors that escape 3′→5′ exonucleolytic proofreading are corrected, at least in part, by two partially redundant pathways of the MMR system. Studies in yeast indicate that Pol proofreading and MMR act in series along a common pathway [, ]. MutSα and MutSβ have overlapping substrate specificities, and MutSα also recognizes DNA damage and signals apoptosis. [Note: mammalian Pms2 (shown here) is equivalent to yeast Pms1.]
